Other reactions (pathway) (part 6 of 11)

ModelSEED model template for archaea, version 6. Each reaction is followed by the functional roles that bring it into a model.

2 GSH + H+ + Methylarsonate <=> H2O + Oxidized glutathione + Methylarsonite (rxn04005; conditional)
S-Adenosyl-L-methionine + Arsenite <=> S-Adenosyl-homocysteine + H+ + Methylarsonate (rxn04009; conditional)
UDP-glucose + Quinol <=> UDP + Ursin (rxn04022; conditional)
O2 + p-hydroxyphenylpyruvate => CO2 + 4-Hydroxymandelate (rxn04029; conditional)
H2O + 5-PP-InsP5 => Phosphate + H+ + Phytate (rxn04030; conditional)
H2O + Maleimide <=> H+ + Maleamate (rxn04032; conditional)
H2O + 2-(beta-D-Glucosyl)-sn-glycerol 3-phosphate => Phosphate + H+ + 2-(beta-D-Glucosyl)-sn-glycerol (rxn04038; conditional)
ATP + Phytate => ADP + 1-Diphosinositol pentakisphosphate (rxn04039; conditional)
ADP + D-Glucose <=> AMP + 2 H+ + D-glucose-6-phosphate (rxn04042; conditional)
ADP + D-fructose-6-phosphate <=> AMP + 2 H+ + D-fructose-1,6-bisphosphate (rxn04043; conditional)
  requires: ADP-dependent glucokinase (EC 2.7.1.147)
ATP + Deoxynucleoside => ADP + Deoxynucleoside 5'-phosphate (rxn04044; conditional)
Oxidized dithiothreitol + 2-Hydroxy-vitamin K <=> Dithiothreitol + Vitamin K1 oxide (rxn04063; conditional)
H2O + O2 + D-Alanine => NH3 + Pyruvate + H2O2 (rxn04092; conditional)
H2O + O2 + Sarcosine => H2O2 + Glyoxalate + Methanamine (rxn04093; conditional)
NADP + L-Serine <=> NADPH + H+ + 2-Aminomalonate semialdehyde (rxn04137; conditional)
H2O + O2 + Methanamine => NH3 + H2O2 + Formaldehyde (rxn04140; conditional)
NADPH + 2 Farnesyldiphosphate => NADP + 2 PPi + H+ + Supraene (rxn04147; conditional)
dTDP-4-oxo-6-deoxy-D-glucose <=> dTDP-3-oxo-6-deoxy-D-glucose (rxn04286; gapfilling)
NADPH + H+ + dTDP-4-oxo-2,6-dideoxy-D-glucose <=> NADP + dTDP-L-olivose (rxn04293; gapfilling)
Soyasapogenol B + beta-Fabatriose <=> H2O + Soyasaponin I (rxn04361; gapfilling)
Acetyl-CoA + H+ + 2 Malonyl-CoA => 3 CoA + 2 CO2 + Triacetate lactone (rxn04368; gapfilling)
3 H+ + 3 Malonyl-CoA + Feruloyl-CoA => 4 CoA + 3 CO2 + Homoeriodictyol (rxn04369; gapfilling)
3 H+ + 3 Malonyl-CoA + Caffeoyl-CoA => 4 CoA + 3 CO2 + Eriodictyol (rxn04370; gapfilling)
S-Adenosyl-L-methionine + Homoprotocatechuate <=> S-Adenosyl-homocysteine + H+ + 3-Methoxy-4-hydroxyphenylacetate (rxn04380; gapfilling)
H+ + 2-Aminomalonate semialdehyde => CO2 + Aminoacetaldehyde (rxn04645; gapfilling)
2-Oxoglutarate + H+ + Isochorismate => CO2 + Pyruvate + SHCHC (rxn04675; gapfilling)
TPP + D-Xylulose5-phosphate <=> Glyceraldehyde3-phosphate + 2-(1,2-Dihydroxyethyl)-TPP (rxn04676; conditional)
Formaldehyde + 2-(1,2-Dihydroxyethyl)-TPP <=> TPP + Glycerone (rxn04677; conditional)
TPP + Sedoheptulose7-phosphate <=> ribose-5-phosphate + 2-(1,2-Dihydroxyethyl)-TPP (rxn04678; conditional)
NADPH + H+ + GDP-4-keto-6-L-deoxygalactose <=> NADP + GDP-L-fucose (rxn04866; conditional)
NADP + 3beta-Hydroxy-4beta-methyl-5alpha-cholest-7-ene-4alpha-carboxylate => NADPH + CO2 + 4alpha-Methyl-5alpha-cholest-7-en-3-one (rxn04947; conditional)
H2O + 2 NADP + dTDP-galactose <=> 2 NADPH + 3 H+ + dTDP-D-galacturonate (rxn04948; conditional)
H2O + NAD + L-Aspartate <=> NADH + NH3 + Oxaloacetate + H+ (rxn04952; conditional)
H2O + NADP + L-Aspartate <=> NADPH + NH3 + Oxaloacetate + H+ (rxn04953; conditional)
O2 + 2-Oxoglutarate + Gibberellin 44 => CO2 + Succinate + H+ + Gibberellin 19 (rxn04965; conditional)
O2 + 2-Oxoglutarate + 2'-Deoxymugineic acid => CO2 + Succinate + Mugineic acid (rxn04966; conditional)
O2 + 2-Oxoglutarate + Mugineic acid => CO2 + Succinate + 3-Epihydroxymugineic acid (rxn04967; conditional)
O2 + 2-Oxoglutarate + 2'-Deoxymugineic acid => CO2 + Succinate + 3-Epihydroxy-2'-deoxymugineic acid (rxn04968; conditional)
NADH + O2 + H+ + Benzoate => NAD + 1,2-Dihydroxycyclohexa-3,5-diene-1-carboxylate (rxn04969; conditional)
NADH + O2 + H+ + Propene => H2O + NAD + 1,2-Epoxypropane (rxn04973; conditional)
NADPH + O2 + H+ + Lithocholate => H2O + NADP + Murideoxycholic acid (rxn04982; conditional)
NADPH + O2 + H+ + Lithocholate => H2O + NADP + Hyodeoxycholate (rxn04985; conditional)
O2 + L-Tryptophan + Tetrahydrobiopterin => 5-Hydroxy-L-tryptophan + 4a-Hydroxytetrahydrobiopterin (rxn04991; conditional)
NADPH + O2 + 2 H+ + Myristoyl-CoA => 2 H2O + NADP + (11E)-Tetradecenoyl-CoA (rxn04994; conditional)
NADPH + O2 + 2 H+ + Myristoyl-CoA => 2 H2O + NADP + (11Z)-Tetradecenoyl-CoA (rxn04995; conditional)
H2O + FAD + H+ + Deoxycholate <=> Cholate + FADH2 (rxn04997; conditional)
S-Adenosyl-L-methionine + Sarcosine <=> S-Adenosyl-homocysteine + H+ + Dimethylglycine (rxn05010; conditional)
S-Adenosyl-L-methionine + Dimethylglycine <=> S-Adenosyl-homocysteine + H+ + BET (rxn05011; conditional)
L-Threonine + Fluoroacetaldehyde <=> Acetaldehyde + 4-Fluoro-L-threonine (rxn05014; conditional)
Acetyl-CoA + 10-Desacetyltaxuyunnanin C => CoA + Taxuyunnanin C (rxn05018; conditional)
H+ + GDP-mannose + Undecaprenylphosphate <=> GDP + D-Mannosyl-1-phosphoundecaprenol (rxn05021; conditional)
Phosphate + TRHL <=> D-Glucose + Glucose-1-phosphate (rxn05026; conditional)
Isopentenyldiphosphate + all trans Decaprenyl diphosphate => PPi + H+ + Bactoprenyl diphosphate (rxn05030; conditional)
  requires: Undecaprenyl diphosphate synthase (EC 2.5.1.31)
2-Oxoglutarate + Nicotianamine <=> L-Glutamate + 3''-Deamino-3''-oxonicotianamine (rxn05037; conditional)
ATP + L-Inositol => ADP + H+ + Inositol 3-phosphate (rxn05038; conditional)
3-phosphoadenylylsulfate + Glycolithocholate <=> Adenosine 3-5-bisphosphate + H+ + Sulfoglycolithocholate (rxn05042; conditional)
3-phosphoadenylylsulfate + Glycochenodeoxycholate <=> Adenosine 3-5-bisphosphate + H+ + Glycochenodeoxycholate 7-sulfate (rxn05043; conditional)
Oxalate + Formyl-CoA <=> Formate + Oxalyl-CoA (rxn05044; conditional)
  requires: Formyl-coenzyme A transferase (EC 2.8.3.16)
H+ + 4-Hydroxyphenylacetate => CO2 + p-Cresol (rxn05061; conditional)
O2 + 2-Oxoglutarate + Flavanone => CO2 + Succinate + Dihydroflavonol (rxn05073; conditional)
UDP-L-rhamnose + Flavanone 7-O-glucoside <=> UDP + Flavanone 7-O-[beta-L-rhamnosyl-(1->2)-beta-D-glucoside] (rxn05078; conditional)
UDP-glucose + Flavonol 3-O-D-glucoside <=> UDP + Flavonol 3-O-beta-D-glucosyl-(1->2)-beta-D-glucoside (rxn05080; conditional)
UDP-glucose + Flavonol 3-O-beta-D-glucosyl-(1->2)-beta-D-glucoside <=> UDP + Flavonol 3-O-beta-D-glucosyl-(1->2)-beta-D-glucosyl-(1->2)-beta-D-glucoside (rxn05081; conditional)
NADP + Sorbitol <=> NADPH + H+ + L-Sorbose (rxn05085; conditional)
O2 + 2-Oxoglutarate + Resivit => H2O + CO2 + Succinate + cis-Dihydroquercetin (rxn05094; conditional)
O2 + 2-Oxoglutarate + Flavanone => H2O + CO2 + Succinate + Flavone (rxn05095; conditional)
O2 + 2-Oxoglutarate + Dihydroflavonol => H2O + CO2 + Succinate + H+ + Flavonol (rxn05096; conditional)
NADPH + O2 + H+ + Flavanone => H2O + NADP + 3'-Hydroxyflavanone (rxn05097; conditional)
NADPH + O2 + H+ + 3'-Hydroxyflavanone => H2O + NADP + 3',5'-Dihydroxyflavanone (rxn05098; conditional)
FAD + L-Aspartate <=> FADH2 + Iminoaspartate (rxn05227; gapfilling)
NADPH + S-Adenosyl-L-methionine + 2dmmq7 <=> NADP + S-Adenosyl-homocysteine + mql7 (rxn05266; gapfilling)
NAD + 1-4-Dihydroxy-2-naphthoate + all-trans-Heptaprenyl diphosphate => NADH + CO2 + PPi + H+ + 2dmmq7 (rxn05267; gapfilling)
14 NADPH + Acetyl-CoA + 20 H+ + 7 Malonyl-CoA => 6 H2O + 14 NADP + 8 CoA + 7 CO2 + Palmitate (rxn05291; gapfilling)
0.884 dATP + 0.6692 dGTP + 0.6684 dCTP + 0.8807 TTP => 3.1023 PPi + DNA (rxn05294; conditional)
  requires: Chromosome partition protein smc AND DNA topoisomerase I (EC 5.99.1.2) AND Helicase loader DnaI AND Single-stranded DNA-binding protein AND Replicative DNA helicase (EC 3.6.1.-) [SA14-24] AND DNA gyrase subunit B (EC 5.99.1.3) AND DNA ligase (EC 6.5.1.2) AND DNA primase DnaG AND DNA polymerase III beta subunit (EC 2.7.7.7) AND DNA polymerase III chi subunit (EC 2.7.7.7) AND DNA primase-like protein AND DNA-binding protein HBsu AND Segregation and condensation protein A AND DNA polymerase III delta subunit (EC 2.7.7.7) AND ATP-dependent DNA helicase UvrD/PcrA AND DNA polymerase III epsilon subunit (EC 2.7.7.7) AND Helicase PriA essential for oriC/DnaA-independent DNA replication AND Topoisomerase IV subunit B (EC 5.99.1.-) AND DNA polymerase III alpha subunit (EC 2.7.7.7) AND DNA polymerase III subunits gamma and tau (EC 2.7.7.7) AND DNA polymerase III theta subunit (EC 2.7.7.7) AND Chromosomal replication initiator protein DnaA AND DNA polymerase III delta prime subunit (EC 2.7.7.7) AND DNA polymerase III psi subunit (EC 2.7.7.7) AND DNA primase (EC 2.7.7.-) AND Segregation and condensation protein B AND ATP-dependent DNA ligase (EC 6.5.1.1) AND DNA polymerase III polC-type (EC 2.7.7.7) AND DNA gyrase subunit A (EC 5.99.1.3) AND DNA polymerase II (EC 2.7.7.7) AND Topoisomerase IV subunit A (EC 5.99.1.-)
0.7706 ATP + 0.9496 GTP + 0.5853 CTP + 0.6331 UTP => 2.9386 PPi + mRNA (rxn05295; conditional)
  requires: Ribonuclease P protein component (EC 3.1.26.5) AND Ribonuclease III (EC 3.1.26.3) AND RNA polymerase sigma factor RpoD AND Two-component sensor kinase SA14-24 AND tRNA nucleotidyltransferase (EC 2.7.7.21) (EC 2.7.7.25) AND DNA-directed RNA polymerase alpha subunit (EC 2.7.7.6) AND DNA-directed RNA polymerase beta subunit (EC 2.7.7.6) AND Transcription termination protein NusA AND tRNA (cytosine34-2'-O-)-methyltransferase (EC 2.1.1.-) AND Two-component response regulator SA14-24 AND tRNA (Guanine37-N1) -methyltransferase (EC 2.1.1.31) AND tRNA (5-methylaminomethyl-2-thiouridylate)-methyltransferase (EC 2.1.1.61)
0.4928 L-Glutamate + 0.7723 Glycine + 0.5051 L-Alanine + 0.6114 L-Lysine + 0.2801 L-Aspartate + 0.3653 L-Arginine + 0.4928 L-Glutamine + 0.4091 L-Serine + 0.2145 L-Methionine + 0.1028 L-Tryptophan + 0.3329 L-Phenylalanine + 0.2097 L-Tyrosine + 0.1073 L-Cysteine + 0.6555 L-Leucine + 0.1546 L-Histidine + 0.3041 L-Proline + 0.2801 L-Asparagine + 0.5807 L-Valine + 0.3526 L-Threonine + 0.5107 L-Isoleucine => Protein (rxn05296; conditional)
  requires: SSU ribosomal protein S13p (S18e) AND LSU ribosomal protein L23p (L23Ae) AND SSU ribosomal protein S19p (S15e) AND Firmicutes ribosomal L7Ae family protein AND SSU ribosomal protein S14p (S29e) AND LSU ribosomal protein L2p (L8e) AND SSU ribosomal protein S2p (SAe) AND Methionyl-tRNA synthetase (EC 6.1.1.10) AND SSU ribosomal protein S12p (S23e) AND Arginyl-tRNA synthetase (EC 6.1.1.19) AND SSU ribosomal protein S6p AND Isoleucyl-tRNA synthetase (EC 6.1.1.5) AND LSU ribosomal protein L28p AND SSU ribosomal protein S11p (S14e) AND LSU ribosomal protein L17p AND LSU ribosomal protein L30p (L7e) AND LSU ribosomal protein L4p (L1e) AND LSU ribosomal protein L25p AND tRNA(Ile)-lysidine synthetase AND LSU ribosomal protein L1p (L10Ae) AND SSU ribosomal protein S17p (S11e) AND LSU ribosomal protein L35p AND LSU ribosomal protein L34p AND LSU ribosomal protein L36p AND LSU ribosomal protein L13p (L13Ae) AND LSU ribosomal protein L33p AND Aspartyl-tRNA synthetase (EC 6.1.1.12) AND SSU ribosomal protein S20p AND Valyl-tRNA synthetase (EC 6.1.1.9) AND Prolyl-tRNA synthetase (EC 6.1.1.15) AND SSU ribosomal protein S21p AND Glycyl-tRNA synthetase alpha chain (EC 6.1.1.14) AND LSU ribosomal protein L22p (L17e) AND LSU ribosomal protein L7/L12 (P1/P2) AND Leucyl-tRNA synthetase (EC 6.1.1.4) AND LSU ribosomal protein L7p/L12p (P1/P2) AND Histidyl-tRNA synthetase (EC 6.1.1.21) AND LSU ribosomal protein L3p (L3e) AND LSU ribosomal protein L20p AND Asparaginyl-tRNA synthetase (EC 6.1.1.22) AND tRNA(Ile)-lysidine synthetase (EC 6.3.4.19) AND LSU ribosomal protein L32p AND SSU ribosomal protein S4p (S9e) AND Aspartyl-tRNA(Asn) amidotransferase subunit C (EC 6.3.5.6) AND LSU ribosomal protein L11p (L12e) AND Aspartyl-tRNA(Asn) amidotransferase subunit A (EC 6.3.5.6) AND LSU ribosomal protein L14p (L23e) AND Methionyl-tRNA formyltransferase (EC 2.1.2.9) AND SSU ribosomal protein S10p (S20e) AND LSU ribosomal protein L15p (L27Ae) AND SSU ribosomal protein S16p AND Tryptophanyl-tRNA synthetase (EC 6.1.1.2) AND LSU ribosomal protein L27p AND Cysteinyl-tRNA synthetase (EC 6.1.1.16) AND SSU ribosomal protein S8p (S15Ae) AND Tyrosyl-tRNA synthetase (EC 6.1.1.1) AND LSU ribosomal protein L18p (L5e) AND SSU ribosomal protein S5p (S2e) AND LSU ribosomal protein L16p (L10e) AND SSU ribosomal protein S3p (S3e) AND LSU ribosomal protein L24p (L26e) AND Glycyl-tRNA synthetase beta chain (EC 6.1.1.14) AND Seryl-tRNA synthetase (EC 6.1.1.11) AND SSU ribosomal protein S7p (S5e) AND LSU ribosomal protein L19p AND Lysyl-tRNA synthetase (class II) (EC 6.1.1.6) AND Alanyl-tRNA synthetase (EC 6.1.1.7) AND LSU ribosomal protein L31p AND Phenylalanyl-tRNA synthetase beta chain (EC 6.1.1.20) AND Threonyl-tRNA synthetase (EC 6.1.1.3) AND LSU ribosomal protein L29p (L35e) AND Aspartyl-tRNA(Asn) amidotransferase subunit B (EC 6.3.5.6) AND SSU ribosomal protein S15p (S13e) AND LSU ribosomal protein L10p (P0) AND Glutamyl-tRNA synthetase (EC 6.1.1.17) AND SSU ribosomal protein S18p AND Phenylalanyl-tRNA synthetase alpha chain (EC 6.1.1.20) AND LSU ribosomal protein L5p (L11e) AND LSU ribosomal protein L21p AND SSU ribosomal protein S9p (S16e) AND LSU ribosomal protein L6p (L9e) AND LSU ribosomal protein L9p
Acetyl-CoA + carboxybiotin <=> Malonyl-CoA + BIOT (rxn05321; gapfilling)
Glycerol-3-phosphate + Menaquinone 7 <=> Glycerone-phosphate + mql7 (rxn05739; gapfilling)
12 NADPH + Acetyl-CoA + 17 H+ + 6 Malonyl-CoA => 5 H2O + 12 NADP + 7 CoA + 6 CO2 + Myristic acid (rxn05744; gapfilling)
NADH + H+ + Menaquinone 7 <=> NAD + mql7 (rxn05747; gapfilling)
2 H+ [extracellular] + FADH2 [cytosol] + Menaquinone 7 [cytosol] <=> FAD [cytosol] + 3 H+ [cytosol] + mql7 [cytosol] (rxn05749; gapfilling)
2 H+ + 2 Reducedferredoxin <=> 2 Oxidizedferredoxin + H2 (rxn05759; conditional)
  requires: (Periplasmic [FeFe] hydrogenase small subunit (EC 1.12.7.2) AND [FeFe] hydrogenase, cytoplasmic, one subunit form (EC 1.12.7.2) AND Periplasmic [FeFe] hydrogenase large subunit (EC 1.12.7.2)) OR (Periplasmic [Fe] hydrogenase small subunit (EC 1.12.7.2) AND Periplasmic [Fe] hydrogenase large subunit (EC 1.12.7.2) AND Membrane bound hydrogenase, NiFe-hydrogenase large subunit MbhL (EC 1.12.7.2) AND [Fe] hydrogenase, cytoplasmic, one subunit form (EC 1.12.7.2)) OR (Energy-conserving hydrogenase (ferredoxin), subunit D AND Energy-conserving hydrogenase (ferredoxin), subunit A AND Energy-conserving hydrogenase (ferredoxin), subunit F AND Energy-conserving hydrogenase (ferredoxin), subunit B AND Energy-conserving hydrogenase (ferredoxin), subunit C AND Energy-conserving hydrogenase (ferredoxin), subunit E) OR Membrane bound hydrogenase, NiFe-hydrogenase small subunit MbJ OR Membrane bound hydrogenase, NiFe-hydrogenase MbhK
2 L-Glutamate + Oxidizedferredoxin <=> 2-Oxoglutarate + L-Glutamine + 2 H+ + Reducedferredoxin (rxn05760; gapfilling)
O2 + 2 2-Polyprenylphenol => 2 5-Hydroxy-2-polyprenylphenol (rxn05768; gapfilling)
L-Glutamine + Acyl-CoA => CoA + 2 H+ + N-Acyl-L-glutamine (rxn05860; conditional)
NAD + H2 => NADH + H+ (rxn05887; conditional)
  requires: NAD-reducing [NiFe] hydrogenase HoxFUYH(E), subunit beta (HoxH) (EC 1.12.1.2) OR NAD-reducing hydrogenase subunit beta (EC 1.12.1.2)
NH3 + Pyruvate + H+ + Cl- <=> H2O + 3-Chloro-L-alanine (rxn05923; gapfilling)
CoA + 2-Oxobutyrate + Oxidizedferredoxin <=> CO2 + H+ + Propionyl-CoA + Reducedferredoxin (rxn05940; gapfilling)
2 H+ + 5-10-Methylenetetrahydrofolate + Reducedferredoxin <=> 5-Methyltetrahydrofolate + Oxidizedferredoxin (rxn05942; gapfilling)
3-phosphoadenylylsulfate + Thiol <=> Adenosine 3-5-bisphosphate + S-Alkyl thiosulfate (rxn05944; conditional)
3-phosphoadenylylsulfate + Phenol <=> Adenosine 3-5-bisphosphate + H+ + Arylsulfate (rxn05946; conditional)
H+ + 4MOP + Lipoamide => CO2 + S-(3-Methylbutanoyl)-dihydrolipoamide-E (rxn06031; conditional)
2 Cytochrome c3+ + QH2 <=> 2 H+ + 2 Cytochrome c2+ + Q (rxn06106; conditional)
O2 + 3 S-Adenosyl-L-methionine + 5-Hydroxy-2-polyprenylphenol => 3 S-Adenosyl-homocysteine + 3 H+ + QH2 (rxn06107; gapfilling)
NAD + QH2 <=> NADH + H+ + Q (rxn06108; conditional)
Nitrate + QH2 <=> H2O + Nitrite + Q (rxn06110; conditional)
  requires: hydrazine oxidoreductase (EC 1.7.99.8)
2 NADH + 4 H+ + Malonyl-CoA + strcoa => H2O + 2 NAD + CoA + CO2 + Icosanoyl-CoA (rxn06135; conditional)
2 NADPH + 4 H+ + Malonyl-CoA + strcoa => H2O + 2 NADP + CoA + CO2 + Icosanoyl-CoA (rxn06136; conditional)
ATP + Protein tyrosine => ADP + Protein tyrosine phosphate (rxn06181; conditional)
H2O + Protein tyrosine phosphate => Phosphate + H+ + Protein tyrosine (rxn06182; conditional)
3-phosphoadenylylsulfate + Protein tyrosine <=> Adenosine 3-5-bisphosphate + H+ + Protein tyrosine-O-sulfate (rxn06183; conditional)
Acetyl-CoA + beta-D-Galactoside => CoA + 6-Acetyl-beta-D-galactoside (rxn06190; conditional)
S-Adenosyl-L-methionine + Protein glutamate <=> S-Adenosyl-homocysteine + Protein glutamate methyl ester (rxn06195; conditional)
H2O + Protein glutamate methyl ester <=> H+ + Methanol + Protein glutamate (rxn06196; conditional)
Phosphoenolpyruvate + Protein histidine <=> Pyruvate + Protein N-pros-phosphohistidine (rxn06200; conditional)
ATP + N-Acyl-D-mannosamine => ADP + N-Acyl-D-mannosamine 6-phosphate (rxn06206; conditional)
NAD + N-Acyl-D-mannosamine <=> NADH + H+ + N-Acyl-D-mannosaminolactone (rxn06207; conditional)
N-Acyl-D-mannosamine 6-phosphate <=> N-Acyl-D-glucosamine 6-phosphate (rxn06240; conditional)
UDP-galactose + beta-D-Galactosyl-1,4-N-acetyl-D-glucosaminyl-R <=> UDP + alpha-D-Galactosyl-1,3-beta-D-galactosyl-1,4-N-acetyl-D- glucosaminyl-R (rxn06244; conditional)
S-Adenosyl-L-methionine + DNA adenine <=> S-Adenosyl-homocysteine + H+ + DNA 6-methylaminopurine (rxn06285; conditional)
Acetyl-CoA + Monoterpenol => CoA + Monoterpenol acetate ester (rxn06296; conditional)
ATP + Myosin light chain => ADP + Myosin light chain phosphate (rxn06325; conditional)
H2O + Myosin light chain phosphate => Phosphate + H+ + Myosin light chain (rxn06326; conditional)
O2 + 2-Oxoglutarate + Procollagen L-proline => CO2 + Succinate + Procollagen trans-3-hydroxy-L-proline (rxn06345; conditional)
O2 + 2-Oxoglutarate + Procollagen L-proline => CO2 + Succinate + Procollagen trans-4-hydroxy-L-proline (rxn06346; conditional)
ATP + [Acetyl-CoA carboxylase] => ADP + [Acetyl-CoA carboxylase] phosphate (rxn06355; conditional)
H2O + [Acetyl-CoA carboxylase] phosphate => Phosphate + H+ + [Acetyl-CoA carboxylase] (rxn06356; conditional)
H2O + ADP-D-ribosyl-[dinitrogen reductase] <=> ADP-D-ribose + [Dinitrogen reductase] (rxn06381; gapfilling)
NAD + [Dinitrogen reductase] <=> H+ + Nicotinamide + ADP-D-ribosyl-[dinitrogen reductase] (rxn06382; conditional)
ATP + [Pyruvate dehydrogenase (acetyl-transferring)] => ADP + [Pyruvate dehydrogenase (acetyl-transferring)] phosphate (rxn06383; conditional)
H2O + [Pyruvate dehydrogenase (acetyl-transferring)] phosphate => Phosphate + H+ + [Pyruvate dehydrogenase (acetyl-transferring)] (rxn06384; conditional)
ATP + [L-Glutamate:ammonia ligase (ADP-forming)] => PPi + H+ + Adenylyl-[L-glutamate:ammonia ligase (ADP-forming)] (rxn06390; conditional)
H2O + Adenylyl-[L-glutamate:ammonia ligase (ADP-forming)] <=> AMP + H+ + [L-Glutamate:ammonia ligase (ADP-forming)] (rxn06391; conditional)
H2O + N-Acetyl-D-glucosaminylphosphatidylinositol <=> Acetate + H+ + D-Glucosaminylphosphatidylinositol (rxn06392; conditional)
UDP-N-acetylglucosamine + N-Acetyl-beta-D-glucosaminyl-1,3-N-acetyl-D-galactosaminyl-R <=> UDP + N-Acetyl-beta-D-glucosaminyl-1,6-(N-acetyl-beta-D-glucosaminyl-1,3)- N-acetyl-D-galactosaminyl-R (rxn06397; conditional)
H2O + [3-Methyl-2-oxobutanoate dehydrogenase (lipoamide)] phosphate => Phosphate + H+ + [3-Methyl-2-oxobutanoate dehydrogenase (lipoamide)] (rxn06398; conditional)
ATP + [3-Methyl-2-oxobutanoate dehydrogenase (lipoamide)] => ADP + [3-Methyl-2-oxobutanoate dehydrogenase (lipoamide)] phosphate (rxn06399; conditional)
GDP-L-fucose + 1,4-beta-Galactosyl-N-acetyl-D-glucosaminyl-R <=> GDP + 1,4-beta-D-Galactosyl-(alpha-1,3-L-fucosyl)-N-acetyl-D-glucosaminyl- R (rxn06400; conditional)
(3Z)-Phytochromobilin + Oxidizedferredoxin <=> 2 H+ + Biliverdin + Reducedferredoxin (rxn06451; gapfilling)
UDP-galactose + Galactogen <=> UDP + 1,6-beta-D-Galactosylgalactogen (rxn06452; conditional)
Acetyl-CoA + 2-Arylethylamine => CoA + N-Acetyl-2-arylethylamine (rxn06476; conditional)
Acetyl-CoA + Gentamicin C => CoA + N3'-Acetylgentamicin C (rxn06478; conditional)
S-Adenosyl-L-methionine + G(5')pppR-RNA <=> S-Adenosyl-homocysteine + m7G(5')pppR-RNA (rxn06490; conditional)
GTP + (5')ppPur-mRNA => PPi + H+ + G(5')pppR-RNA (rxn06499; conditional)
Pyruvate + 2 H+ + 2,2-Dialkylglycine => CO2 + L-Alanine + Dialkyl ketone (rxn06509; conditional)
S-Adenosyl-L-methionine + m7G(5')pppR-RNA <=> S-Adenosyl-homocysteine + H+ + m7G(5')pppRm-RNA (mRNA containing a 2'-O-methylpurine cap) (rxn06531; conditional)
Myristoyl-CoA + Glycylpeptide => CoA + H+ + N-Tetradecanoylglycylpeptide (rxn06549; conditional)
Thioglycolate + 3-Chloro-L-alanine <=> H+ + Cl- + L-Carbocisteine (rxn06551; conditional)
L-Glutamine + D-Glutamyl-peptide <=> NH3 + 5-Glutamyl-D-glutamyl-peptide (rxn06554; gapfilling)
Palmitoyl-CoA + Myelin proteolipid => CoA + O-Palmitoyl-[myelin proteolipid] (rxn06559; conditional)
H+ + Protein + Dolichyl phosphate D-mannose <=> Dolichyl phosphate + O-D-Mannosylprotein (rxn06575; gapfilling)
O2 + 2-Oxoglutarate + Peptide L-aspartate => CO2 + Succinate + Peptide 3-hydroxy-L-aspartate (rxn06576; conditional)
NAD + Diphthamide <=> H+ + Nicotinamide + EF-2 N-(ADP-D-ribosyl)diphthamide (rxn06577; conditional)
GDP-L-fucose + beta-D-Galactosyl-R <=> GDP + alpha-L-Fucosyl-1,2-beta-D-galactosyl-R (rxn06581; conditional)
H2O + trdox + Peptide-L-methionine <=> trdrd + Peptide-L-methionine (S)-S-oxide (rxn06595; conditional)
Acetyl-CoA + alpha-Tubulin L-lysine => CoA + alpha-Tubulin N6-acetyl-L-lysine (rxn06616; conditional)
Carbamoylphosphate + 3-Hydroxymethyl ceph-3-em-4-carboxylate => Phosphate + 3-Carbamoyloxymethylcephem (rxn06636; conditional)
H2O + 2'-Deoxyribonucleoside diphosphate + trdox <=> trdrd + Ribonucleoside diphosphate (rxn06641; conditional)
H2O + 2'-Deoxyribonucleoside triphosphate + trdox <=> Ribonucleoside triphosphate + trdrd (rxn06648; conditional)
Acetyl-CoA + Ribosomal-protein L-alanine => CoA + Ribosomal-protein N-acetyl-L-alanine (rxn06649; conditional)
UDP-galactose + 2-(2-Hydroxyacyl)sphingosine <=> UDP + 1-(beta-D-Galactosyl)-2-(2-hydroxyacyl)sphingosine (rxn06653; conditional)
3 NADPH + 3 O2 + 3 H+ + Methostenol => 4 H2O + 3 NADP + CO2 + Lathosterol (rxn06655; conditional)
GDP-mannose + Chitobiosyldiphosphodolichol <=> GDP + alpha-D-Mannosylchitobiosyldiphosphodolichol (rxn06656; conditional)
Acetyl-CoA + 2-Deoxystreptamine antibiotic => CoA + N3'-Acetyl-2-deoxystreptamine antibiotic (rxn06660; conditional)
Methanol + trans-Cinnamoyl beta-D-glucoside <=> D-Glucose + Methyl cinnamate (rxn06683; conditional)
Ethanol + trans-Cinnamoyl beta-D-glucoside <=> D-Glucose + Ethyl cinnamate (rxn06684; conditional)
UDP-galactose + D-Galactosyl-1,4-beta-D-glucosyl-R <=> UDP + D-Galactosyl-1,3-beta-D-galactosyl-1,4-beta-D-glucosyl-R (rxn06690; conditional)
ATP + Acetate + Citrate (pro-3S)-lyase (thiol form) => PPi + AMP + H+ + Citrate (pro-3S)-lyase (acetyl form) (rxn06694; conditional)
H2O + Citrate (pro-3S)-lyase (acetyl form) <=> Acetate + H+ + Citrate (pro-3S)-lyase (thiol form) (rxn06695; conditional)
H2O + DGDG <=> Galactose + MGDG (rxn06701; gapfilling)
H2O + [Hydroxymethylglutaryl-CoA reductase (NADPH)] phosphate => Phosphate + H+ + [Hydroxymethylglutaryl-CoA reductase (NADPH)] (rxn06720; conditional)
ATP + [Hydroxymethylglutaryl-CoA reductase (NADPH)] => ADP + [Hydroxymethylglutaryl-CoA reductase (NADPH)] phosphate (rxn06725; conditional)
ATP + BIOT + Apo-[acetyl-CoA carboxylase] => PPi + AMP + H+ + Holo-[acetyl-CoA carboxylase] (rxn06726; conditional)
ATP + BIOT + Apo-[methylmalonyl-CoA-carboxyltransferase] => PPi + AMP + H+ + Holo-[methylmalonyl-CoA-carboxyltransferase] (rxn06727; conditional)
CMP-N-acetylneuraminate + alpha-N-Acetylneuraminyl-2,3-beta-D-galactosyl-R <=> CMP + H+ + alpha-N-Acetylneuraminyl-2,8-alpha-N-acetylneuraminyl-2,3-beta-D- galactosyl-R (rxn06728; conditional)
ATP + BIOT + Apo-[propionyl-CoA-carboxylase (ATP-hydrolysing)] => PPi + AMP + H+ + Holo-[propionyl-CoA-carboxylase (ATP-hydrolysing)] (rxn06734; conditional)
CMP-N-acetylneuraminate + beta-D-Galactosyl-1,3-N-acetyl-D-galactosaminyl-R <=> CMP + H+ + alpha-N-Acetylneuraminyl-2,3-beta-D-galactosyl-1,3-N-acetyl-alpha-D- galactosaminyl-R (rxn06740; conditional)
UDP-N-acetyl-D-galactosamine + D-Glucuronyl-N-acetyl-1,3-beta-D-galactosaminylproteoglycan <=> UDP + N-Acetyl-beta-D-galactosaminyl-1,4-beta-D-glucuronyl-N-acetyl-1,3- beta-D-galactosaminylproteoglycan (rxn06741; conditional)
ATP + BIOT + Apo-[methylcrotonoyl-CoA-carboxylase] => PPi + AMP + H+ + Holo-[methylcrotonoyl-CoA-carboxylase] (rxn06742; conditional)
UDPglucuronate + 3-beta-D-Galactosyl-4-beta-D-galactosyl-O-beta-D-xylosylprotein <=> UDP + beta-D-Glucuronyl-1,3-D-galactosylproteoglycan (rxn06743; conditional)
3-phosphoadenylylsulfate + alpha-D-Glucosyl-1,6-alpha-D-glucosyl-1,6-alpha-D-glucosyl-1,3-1-O- alkyl-2-O-acylglycerol <=> Adenosine 3-5-bisphosphate + H+ + 6-Sulfo-alpha-D-glucosyl-1,6-alpha-D-glucosyl-1,6-alpha-D-glucosyl- 1,3-1-O-alkyl-2-O-acylglycerol (rxn06753; conditional)
Phytofluene + H2 => Phytoene (rxn06784; gapfilling)
zeta-Carotene + H2 => Phytofluene (rxn06785; gapfilling)
UDP-glucose + Cyanohydrin <=> UDP + Cyanoglycoside (rxn06822; conditional)
H2O + Cyanoglycoside <=> D-Glucose + Cyanohydrin (rxn06823; conditional)
trans-Cinnamoyl beta-D-glucoside + Optal <=> D-Glucose + Propyl cinnamate (rxn06843; conditional)
UDP-N-acetyl-D-galactosamine + Fuc-alpha1->2Gal-beta1->3GlcNAc-beta1->3Gal-beta1->4Glc-beta1-1'Cer <=> UDP + Type A glycolipid (rxn06857; gapfilling)
ATP + L-Glutamate + 10-Formyl-THF-L-glutamate => ADP + Phosphate + H+ + 10-Formyl-THF-polyglutamate (rxn06882; gapfilling)
2 O2 + 2 2-Oxoglutarate + Penicillin N => H2O + 2 CO2 + 2 Succinate + Deacetylcephalosporin C (rxn06888; gapfilling)
Spermidine + [enzyme]-lysine <=> H+ + 1,3-Propanediamine + [eIF5A-precursor]-deoxyhypusine (rxn06900; conditional)
O2 + Cl- => Chlorite (rxn06953; conditional)
  requires: chlorite O2-lyase (EC 1.13.11.49)
S-Adenosyl-L-methionine + Methylarsonite <=> S-Adenosyl-homocysteine + 2 H+ + Cacodylate (rxn06966; conditional)
NAD + H+ + Reducedferredoxin <=> NADH + Oxidizedferredoxin (rxn06990; conditional)
2-C-methyl-D-erythritol2-4-cyclodiphosphate + Protein dithiol <=> H2O + 1-Hydroxy-2-methyl-2-butenyl 4-diphosphate + Protein disulfide (rxn06991; gapfilling)
CoA + Indolepyruvate + Oxidizedferredoxin <=> CO2 + S-2-(Indol-3-yl)acetyl-CoA + Reducedferredoxin (rxn07193; conditional)
  requires: Indolepyruvate oxidoreductase subunit IorA (EC 1.2.7.8) AND Indolepyruvate oxidoreductase subunit IorB II (EC 1.2.7.8) AND Indolepyruvate oxidoreductase subunit IorB (EC 1.2.7.8) AND Indolepyruvate ferredoxin oxidoreductase, alpha and beta subunits
NADP + H2 => NADPH + H+ (rxn07200; conditional)
  requires: (NADP-reducing [FeFe]-hydrogenase subunit HndC (EC 1.12.1.3) AND NADP-reducing [FeFe]-hydrogenase subunit HndB (EC 1.12.1.3) AND NADP-reducing [FeFe]-hydrogenase subunit HndA (EC 1.12.1.3) AND NADP-reducing [FeFe]-hydrogenase subunit HndD (EC 1.12.1.3)) OR NADP-reducing hydrogenase, subunit B
11 NADPH + S-Adenosyl-L-methionine + Acetyl-CoA + 18 H+ + 8 Malonyl-CoA => 6 H2O + 11 NADP + 9 CoA + 8 CO2 + S-Adenosyl-homocysteine + Dihydromonacolin L (rxn07217; conditional)
NADPH + Acetyl-CoA + 3 H+ + 3 Malonyl-CoA => H2O + NADP + 4 CoA + 3 CO2 + 6-Methylsalicylate (rxn07218; conditional)
2-Oxoglutarate + H+ + alpha,omega-Diamine <=> L-Glutamate + omega-Aminoaldehyde (rxn07225; conditional)
UDPglucuronate + N-Acetyl-alpha-D-glucosaminyl-(1->4)-beta-D-glucuronosylproteoglycan <=> UDP + beta-D-Glucuronosyl-(1->4)-N-acetyl-alpha-D-glucosaminyl-(1->4)- beta-D-glucuronosylproteoglycan (rxn07240; conditional)
UDPglucuronate + N-Acetyl-beta-D-galactosaminyl-(1->4)-beta-D- glucuronosylproteoglycan <=> UDP + beta-D-Glucuronosyl-(1->3)-N-acetyl-beta-D-galactosaminyl-(1->4)- beta-D-glucuronosylproteoglycan (rxn07241; conditional)
UDP-N-acetylglucosamine + beta-D-Glucuronyl-1,3-D-galactosylproteoglycan <=> UDP + alpha-N-Acetyl-D-glucosaminyl-(1->4)-beta-D-glucuronosyl-(1->3)- beta-D-galactosyl-(1->3)-beta-D-galactosyl-(1->4)-beta-D- xylosylproteoglycan (rxn07268; conditional)
NAD + Spermidine <=> NADH + 2 H+ + Dehydrospermidine (rxn07308; conditional)
NADH + H+ + N-(4-Aminobutylidene)-[enzyme]-lysine <=> NAD + [eIF5A-precursor]-deoxyhypusine (rxn07309; conditional)
[enzyme]-lysine + Dehydrospermidine <=> 1,3-Propanediamine + N-(4-Aminobutylidene)-[enzyme]-lysine (rxn07310; conditional)
2 H2 + 9,9'-Di-cis-zeta-carotene => 15-cis-Phytoene (rxn07341; gapfilling)
2 H2 + 7,9,7',9'-Tetra-cis-lycopene => 9,9'-Di-cis-zeta-carotene (rxn07342; gapfilling)
H2 + 3,4-Dehydrolycopene => Lycopene (rxn07349; gapfilling)
H2 + Hydroxyspirilloxanthin => Rhodovibrin (rxn07354; gapfilling)
H2 + Demethylspheroidene => Chloroxanthin (rxn07365; gapfilling)
gamma-Carotene + H2 => 1',2'-Dihydro-gamma-carotene (rxn07371; gapfilling)
H2O + Phytate => Phosphate + H+ + myo-Inositol 1,2,3,4,6-pentakisphosphate (rxn07414; conditional)
H2O + Phytate => Phosphate + H+ + myo-Inositol pentakisphosphate (rxn07415; conditional)
H2O + Cholesterol-5alpha,6alpha-epoxide <=> 3beta,5alpha,6beta-Cholestanetriol (rxn07428; conditional)
H2O + O2 + L-Lysine => NH3 + H2O2 + 2-Aminoadipate 6-semialdehyde (rxn07429; conditional)
H2O + L-Methionine + trdox <=> trdrd + L-Methionine (S)-S-oxide (rxn07437; conditional)
H2O + L-Methionine + trdox <=> trdrd + L-Methionine (R)-S-oxide (rxn07439; conditional)
  requires: Free methionine-(R)-sulfoxide reductase, contains GAF domain
FAD <=> AMP + Riboflavin cyclic-4',5'-phosphate (rxn07452; conditional)
H2O + Ala-Ala <=> 2 D-Alanine (rxn07466; conditional)
  requires: D-Ala-D-Ala dipeptidase (EC 3.4.13.22) AND D-alanyl-D-alanine dipeptidase (EC 3.4.13.22)
3-phosphoadenylylsulfate + Petromyzonol <=> Adenosine 3-5-bisphosphate + H+ + Petromyzonol 24-sulfate (rxn07604; conditional)
3-phosphoadenylylsulfate + Scymnol <=> Adenosine 3-5-bisphosphate + H+ + 5beta-Scymnol sulfate (rxn07605; conditional)
2 GTP => 2 PPi + 2 H+ + cdiGMP (rxn07846; conditional)
  requires: Diguanylate cyclase (EC 2.7.7.65) => Zinc-regulated DgcZ OR Diguanylate cyclase (EC 2.7.7.65) => DgcP OR Diguanylate cyclase (EC 2.7.7.65) => Globin-coupled heme-based oxygen sensor DgcO
H2O + trans-Zeatin riboside monoiphosphate => Phosphate + H+ + trans-Zeatin riboside (rxn07859; gapfilling)
ATP + ddca + 2-Acyl-sn-glycero-3-phosphoethanolamine dodecanoyl => PPi + AMP + H+ + phosphatidylethanolamine didodecanoyl (rxn07946; gapfilling)
ATP + Myristic acid + 2-Acyl-sn-glycero-3-phosphoethanolamine tetradecanoyl => PPi + AMP + H+ + phosphatidylethanolamine ditetradecanoyl (rxn07947; gapfilling)